Ctr9 (MGI:MGI:109345)
GO-CAM causal activity model. Organism: Mus musculus.

Annotated activities:
- Ctr9 has SH2 domain binding [direct assay: PMID 8636124]
- Ctr9 acts causally upstream of or within inner cell mass cell differentiation [mutant phenotype: PMID 24036311]
- Ctr9 acts causally upstream of or within blastocyst hatching [mutant phenotype: PMID 27869233]
- Ctr9 acts causally upstream of or within negative regulation of gene expression, epigenetic (input Meg3) [mutant phenotype: PMID 24036311]
- Ctr9 acts causally upstream of or within negative regulation of gene expression, epigenetic (input Mest) [mutant phenotype: PMID 24036311]
- Ctr9 acts causally upstream of or within trophectodermal cell differentiation [mutant phenotype: PMID 24036311]
- Ctr9 acts causally upstream of or within blastocyst growth [genetic interaction: PMID 24036311]
- Ctr9 has protein binding; input Blk [physical interaction: PMID 8636124]
Other statements:
- Ctr9 (located in nucleus) [direct assay: PMID 24036311]